DAXX: pathway-derived functional interactions
Reactome functional interaction network. Organism: Homo sapiens.

DAXX acts on [activation, same complex, shared input] ACD, H3-3A, H3-4, H4C1, MDM2, POT1, TERF1, TERF2, TERF2IP, TINF2.
DAXX acts on [activation] BID, MAP2K7.
DAXX acts on [catalysis] CASP10.
DAXX acts on and is inhibited (-) by [activation, inhibition] CFLAR, RASSF1.
DAXX inhibits (-) [inhibition] POLR2A, POLR2B, POLR2C, POLR2D, POLR2E, POLR2F, POLR2G, POLR2H, POLR2I, POLR2J, POLR2K, POLR2L.
DAXX is acted on by [activation] GPS2, HDAC3, NCOR1, NCOR2, TBL1X, TBL1XR1.
DAXX is acted on by [catalysis, shared input] SUMO1, UBE2I.
DAXX is acted on by [expression control] REST, YY1.
DAXX is functionally linked, without direction, to [same complex, same reaction, shared input] FADD.
DAXX is functionally linked, without direction, to [same complex, same reaction] CASP8, MAP3K5.
DAXX is functionally linked, without direction, to [same complex, shared input] ATRX, CBX1, EED, EZH2, FAF1, FAS, FASLG, RBBP4, RBBP7, SUZ12, USP7.
DAXX is functionally linked, without direction, to [same complex] PML, TGFBR1, TGFBR2.
DAXX is functionally linked, without direction, to [same reaction] BIRC3, CASP2, CRADD, RIPK1, TNF, TNFRSF1A, TRADD, TRAF1, TRAF2.
DAXX is inhibited by (-) [inhibition] BAG4, TRIM28.